p-coumaric acid
Bos taurus, Comparative Toxicogenomics Database, MeSH C495469

P-coumaric acid results in decreased activity of protein:
- XDH (PMID 29071757)
